# Non-homologous end-joining
KEGG reference pathway map03450
Class: Genetic Information Processing > Replication and repair

Nonhomologous end joining (NHEJ) eliminates DNA double-strand breaks (DSBs) by direct ligation. NHEJ involves binding of the KU heterodimer to double-stranded DNA ends, recruitment of DNA-PKcs (MRX complex in yeast), processing of ends, and recruitment of the DNA ligase IV (LIG4)-XRCC4 complex, which brings about ligation. A recent study shows that bacteria accomplish NHEJ using just two proteins (Ku and DNA ligase), whereas eukaryotes require many factors. NHEJ repairs DSBs at all stages of the cell cycle, bringing about the ligation of two DNA DSBs without the need for sequence homology, and so is error-prone.

Interactions and regulation
* 6.5.1.1 binds ku.

Orthologs on the map
* DNA nucleotidylexotransferase (DNTT, K00977) [EC 2.7.7.31]: human DNTT
* bifunctional non-homologous end joining protein LigD (ligD, K01971) [EC 6.5.1.1]
* DNA polymerase lambda (POLL, K03512) [EC 2.7.7.7, 4.2.99.-]: human POLL
* DNA polymerase mu (POLM, K03513) [EC 2.7.7.7]: human POLM
* flap endonuclease-1 (FEN1, RAD2, K04799) [EC 3.1.-.-]: human FEN1; budding yeast RAD27
* DNA-dependent protein kinase catalytic subunit (PRKDC, K06642) [EC 2.7.11.1]: human PRKDC
* DNA ligase 4 (LIG4, DNL4, K10777) [EC 6.5.1.1]: human LIG4; budding yeast DNL4
* double-strand break repair protein MRE11 (MRE11, K10865): human MRE11; budding yeast MRE11
* DNA repair protein RAD50 (RAD50, K10866) [EC 3.6.-.-]: human RAD50; budding yeast RAD50
* DNA repair protein XRS2 (XRS2, K10868): budding yeast XRS2
* ATP-dependent DNA helicase 2 subunit 1 (XRCC6, KU70, K10884): human XRCC6; budding yeast YKU70
* ATP-dependent DNA helicase 2 subunit 2 (XRCC5, KU80, K10885): human XRCC5; budding yeast YKU80
* DNA-repair protein XRCC4 (XRCC4, K10886): human XRCC4
* DNA cross-link repair 1C protein (DCLRE1C, ARTEMIS, K10887) [EC 3.1.-.-]: human DCLRE1C
* DNA end-binding protein Ku (ku, K10979)
* non-homologous end-joining factor 1 (NHEJ1, XLF, K10980): human NHEJ1
* DNA polymerase IV (POL4, K10981) [EC 2.7.7.7]: budding yeast POL4
* ligase-interacting factor 1 (LIF1, K10982): budding yeast LIF1
* non-homologous end-joining protein 1 (NEJ1, LIF2, K10983): budding yeast NEJ1

Network elements (human)
* Double-strand break signaling (N01439)
* Non-homologous end-joining (N01445)
* V(D)J recombination (N01467)

Cross-references
* GO: 0006303

References
* Gennery AR. Primary immunodeficiency syndromes associated with defective DNA double-strand break repair. Br Med Bull 77-78:71-85 (2006) doi:10.1093/bmb/ldl006
* Zhang Y et al. Role of Dnl4-Lif1 in nonhomologous end-joining repair complex assembly and suppression of homologous recombination. Nat Struct Mol Biol 14:639-46 (2007) doi:10.1038/nsmb1261
* Wyman C and Kanaar R. DNA double-strand break repair: all's well that ends well. Annu Rev Genet 40:363-83 (2006) doi:10.1146/annurev.genet.40.110405.090451
* Weller GR et al. Doing more with less in bacterial DNA repair. Nat Struct Mol Biol 11:1158-9 (2004) doi:10.1038/nsmb1204-1158
* Weller GR et al. Identification of a DNA nonhomologous end-joining complex in bacteria. Science 297:1686-9 (2002) doi:10.1126/science.1074584
* Pitcher RS et al. Nonhomologous end-joining in bacteria: a microbial perspective. Annu Rev Microbiol 61:259-82 (2007) doi:10.1146/annurev.micro.61.080706.093354
* PubMed ids linked to this entry: 12215643, 15578053, 16895466, 16971555, 17506672, 17589524
